MNXR163261: Violaxanthin de-epoxidase

Reaction: L-dehydroascorbic acid (MNXM1108062) [side 1] + all-trans-antheraxanthin (MNXM586) [side 2] + H2O (WATER) [side 1] = H(+) (MNXM1) [side 1] + L-ascorbate (MNXM727871) [side 1] + all-trans-violaxanthin (MNXM738452) [side 2]
Mass and charge balanced. Transport between compartments.

The same reaction in each source database:
- BiGG VIOXANDE_h (Violaxanthin de-epoxidase): H2O H2O [u] + Dehydroascorbate [u] + Antheraxanthin [chloroplast] = H+ [u] + L-Ascorbate [u] + Violaxanthin [chloroplast]
